enviPath rule vic-unsubstituted Aromatic > vic-Dihydroxyaromatic: [c:7]([H])1[c:8]([H])[c:9]([H])[c:10]2[c:11]([H])[c:2]([H])[c:1]([H])[c:12]([H])[c:5]2[c:6]([H])1>>[#8]([H])-[c:1]1[c:12]([H])[c:5]2[c:6]([H])[c:7]([H])[c:8]([H])[c:9]([H])[c:10]2[c:11]([H])[c:2]1-[#8]([H])

[c:7]([H])1[c:8]([H])[c:9]([H])[c:10]2[c:11]([H])[c:2]([H])[c:1]([H])[c:12]([H])[c:5]2[c:6]([H])1
[#8]([H])-[c:1]1[c:12]([H])[c:5]2[c:6]([H])[c:7]([H])[c:8]([H])[c:9]([H])[c:10]2[c:11]([H])[c:2]1-[#8]([H])